octyl acetate (cpd41546) in ModelSEED biochemistry

formula C10H20O2, charge 0; SMILES CCCCCCCCOC(C)=O; InChIKey YLYBTZIQSIBWLI-UHFFFAOYSA-N

Synonyms: Caprylyl acetate; Octyl ethanoate; n-Octanyl acetate

MetaCyc CPD-22643; ChEBI 87495

Formed in:
- Acetyl-CoA + 1-Octanol <=> CoA + octyl acetate (rxn55727)
- NADPH + O2 + H+ + 2-decanone => H2O + NADP + octyl acetate (rxn59317)